RXFP3 (relaxin/insulin-like family peptide receptor 3)
Signalling relations curated in SPIKE. Organism: Homo sapiens.

Member of: Rhodopsin-gamma (family)